Pathway figure: Glucagon-Like Peptide-1 Receptor Agonists as Potential Myelination-Inducible and Anti-Demyelinating Remedies
Paper: Glucagon-Like Peptide-1 Receptor Agonists as Potential Myelination-Inducible and Anti-Demyelinating Remedies. Kazunori Sango, et al. Front Cell Dev Biol. 2022;10:950623. PMC9298969, F1
Candidate Homo sapiens genes, from OCR of the figure and alias matching: GSK3B, RHOA, FOXO1, MTOR

Caption: Myelination-inducible activities of GLP-1RAs mediated by PI3K/AKT signaling pathway. (A) Involvement of PI3K/AKT signaling pathway in the favorable effects of Ex-4 on DRG neurons, IFRS1 Schwann cells, and their co-culture system in the authors’ studies (Tsukamoto et al., Histochem. Cell Biol. 2015; Takaku et al., Int. J. Mol. Sci. 2021). (B) Downstream molecules of GLP-1R-PI3K/AKT pathway and their potential roles in myelination. CREB; cAMP response element-binding protein, FoxO1/O3; Forkhead box O1/O3, GSK-3β; glycogen synthase 3β, mTOR; mammalian target of rapamycin (Modified from Athauda & Foltynie, Drug Discov. Today 2016).
